Pathway figure: Upregulated miRNAs in wild-type mice altering 10 genes in Toll-like receptor signaling pathway
Paper: Altered microRNA expression correlates with reduced TLR2/4-dependent periodontal inflammation and bone resorption induced by polymicrobial infection. Syam Jeepipalli, et al. Microbiol Spectr. 2025 Oct;13(10). PMC12502665, F7
Text mining of the figure suggests these Homo sapiens genes: TLR6, TOLLIP, FADD, TIRAP, LBP, CD14, MYD88, TAB2, IRAK4, TRAF6, CD40, TLR3, IRF7, TRAF3, IRF3, CXCL10, STAC, TLR2, PIK3CB, TLR4, IRAK1, CD80, CD86, CTSK, CPO, SI, CBLB, CTNNA2, SHE, DNM1L, CLTA, CD2AP, CRK, ILK, PIK3CA, RHOG, RHO
Text mining of the figure suggests these Mus musculus genes: Tlr6, Tollip, Fadd, Tirap, Lbp, Cd14, Myd88, Tab2, Irak4, Traf6, T2, Mapk8, Cd40, Tlr3, Irf7, Chuk, Traf3, Tbk1, Irf3, Cxcl10, Stac, Tlr2, Pik3cb, ba, Irak1, Rip, Cd80, Cd86, Ctsk, Ifna, Cblb, Ctnna2, She, Dnm1l, Clta, Cd2ap, Crk, Ilk, Pik3ca, Rhog, Rho, Rhoa

Caption: (A) Upregulated miRNAs in wild-type mice altering 10 genes in Toll-like receptor signaling pathway. The KEGG pathway # mmu04620 was taken from the KEGG website and reused and edited with permission. Significantly differentially expressed genes (identified by KEGG) participate in the TLR signaling pathway. Red boxes indicate significantly increased expression based on miRNA profiles from NanoString analysis. Green boxes indicate no change in gene expression. Specific families of pattern recognition receptors are responsible for detecting microbial pathogens and generating innate immune responses. Toll-like receptors are membrane-bound receptors identified as homologs of Toll in Drosophila. Mammalian TLRs are expressed on innate immune cells, such as macrophages and dendritic cells, and respond to gram-positive or gram-negative bacterial membrane components. Pathogen recognition by TLRs provokes rapid activation of innate immunity by inducing the production of proinflammatory cytokines and upregulation of costimulatory molecules. TLR signaling pathways are separated into two groups: a MyD88-dependent pathway that leads to the production of proinflammatory cytokines with quick activation of NF-kB and MAPK, and a MyD88-independent pathway associated with the induction of IFN-beta and IFN-inducible genes, as well as maturation of dendritic cells with slow activation of NF-kB and MAPK. (B) Upregulated miRNAs in TLR2-/- mice altering nine genes in the TLR signaling pathway. The KEGG pathway # mmu04620 was taken from the KEGG website and reused and edited with permission. Significantly differentially expressed genes (identified by KEGG) participate in the Toll-like receptor signaling pathway. Red boxes indicate significantly increased expression based on miRNA profiles from NanoString analysis. Green boxes indicate no change in gene expression. Specific families of pattern recognition receptors are responsible for detecting microbial pathogens and generating innate immune responses. TLRs are membrane-bound receptors identified as homologs of Toll in Drosophila. Mammalian TLRs are expressed on innate immune cells, such as macrophages and dendritic cells, and respond to the membrane components of gram-positive or gram-negative bacteria. Pathogen recognition by TLRs provokes rapid activation of innate immunity by inducing the production of proinflammatory cytokines and upregulation of costimulatory molecules. TLR signaling pathways are separated into two groups: a MyD88-dependent pathway that leads to the production of proinflammatory cytokines with quick activation of NF-kB and MAPK, and a MyD88-independent pathway associated with the induction of IFN-beta and IFN-inducible genes, as well as maturation of dendritic cells with slow activation of NF-kB and MAPK. (C) Downregulated miRNAs in TLR2-/- mice altering 14 genes in the bacterial invasion of epithelial cell pathway. The KEGG pathway # mmu04620 was taken from the KEGG website and reused and edited with permission. Significantly, DE genes (identified by KEGG) participate in the TLR signaling pathway. Red boxes indicate significantly increased expression based on miRNA profiles from NanoString analysis. Green boxes indicate no change in gene expression. Many pathogenic bacteria can invade phagocytic and non-phagocytic cells and colonize them intracellularly, then become disseminated to other cells. Invasive bacteria induce their own uptake by non-phagocytic host cells (e.g., epithelial cells) using two mechanisms referred to as the zipper model and trigger model. Listeria, Staphylococcus, Streptococcus, and Yersinia are examples of bacteria that enter using the zipper model. These bacteria express proteins on their surfaces that interact with cellular receptors, initiating signaling cascades that result in close apposition of the cellular membrane around the entering bacteria. Shigella and Salmonella are examples of bacteria entering cells using the trigger model. These bacteria use type III secretion systems to inject protein effectors that interact with the actin cytoskeleton
